Urea degradation in Burkholderia cenocepacia (strain HI2424)

Class: Nitrogen metabolism

Sub-pathway: CO(2) and NH(3) from urea (urease route)
Step 1 of 1: Urease subunit gamma, gene ureA (Bcen2424_0902), UniProt A0K578, EC 3.5.1.5
  urea + 2 H2O + H(+) = hydrogencarbonate + 2 NH4(+) [RHEA:20557]
  Location: Cytoplasm
  Evidence for the pathway: by sequence model
Step 1 of 1: Urease subunit beta, gene ureB (Bcen2424_0901), UniProt A0K577, EC 3.5.1.5
  urea + 2 H2O + H(+) = hydrogencarbonate + 2 NH4(+) [RHEA:20557]
  Location: Cytoplasm
  Evidence for the pathway: by sequence model
Step 1 of 1: Urease subunit alpha, gene ureC (Bcen2424_0900), UniProt A0K576, EC 3.5.1.5
  urea + 2 H2O + H(+) = hydrogencarbonate + 2 NH4(+) [RHEA:20557]
  Cofactors: Ni cation
  Location: Cytoplasm
  Evidence for the pathway: by sequence model
